Transport systems of one family in the Transporter Classification Database (Auxiliary transport proteins).

The cyd operon-encoded YbgE protein of 97 aas and 3 TMSs. It may be important for full activity of the CydAB cytochrome bd oxidase complex (VanOrsdel et al. 2013).
  Example: YbgE of E. coli [Proteobacteria]
  Protein: ybgE (P0AAV0) - Uncharacterized protein YbgE - Escherichia coli (strain K12) - 3 TMS

YbgE homologue of 96 aas and 3 TMSs
  Example: YbgE homologue of Haemophilus ducreyi [Proteobacteria]
  Protein: Q7VKT9 - Putative uncharacterized protein - Haemophilus ducreyi (strain 35000HP / ATCC 700724) - 3 TMS

YbgE homologue of 82 aas and 3 TMSs
  Example: YbgE homologue of Methylibium petroleiphilum [Proteobacteria]
  Protein: A2SGV2 - Uncharacterized protein - Methylibium petroleiphilum (strain PM1) - 3 TMS

Together, these records describe The 3 TMS cyd Operon Protein, CydX (CydX) Family (TC 8.A.79).